CD52
Type: protein
Organism: Homo sapiens
Identifier: P31358
Protein name: CAMPATH-1 antigen

Curated causal relations that act on it:
SATB1 (DNA-binding protein SATB1) increases the expression of CD52 by transcriptional regulation (indirect).
  Evidence (PMID 17343824; Homo sapiens, K-562 cell): We found 59 up-regulated and 75 down-regulated genes in the K562-SATB1 cells that were not observed in the K562 cells. Partial genes that have special biological functions are listed in Table 1.

alemtuzumab (antibody) down-regulates the activity of CD52 by binding.
  Evidence (PMID 15757437; Homo sapiens, T-lymphocyte, B-lymphocyte): Alemtuzumab is a humanized monoclonal antibody against CD52, a small glycosylphosphatidylinositol-anchored glycoprotein that is highly expressed on normal T- and B-lymphocytes, and on a large proportion of malignant lymphoid cells, but not on hematopoietic progenitor cells.